Tetrahydrofolate interconversion in Marinobacter nauticus (strain ATCC 700491 / DSM 11845 / VT8) (Marinobacter aquaeolei)

Class: One-carbon metabolism

Member: Bifunctional protein FolD, gene folD (Maqu_1842), UniProt A1U1Q5, EC 1.5.1.5, 3.5.4.9
  (6R)-5,10-methylene-5,6,7,8-tetrahydrofolate + NADP(+) = (6R)-5,10-methenyltetrahydrofolate + NADPH [RHEA:22812]
  (6R)-5,10-methenyltetrahydrofolate + H2O = (6R)-10-formyltetrahydrofolate + H(+) [RHEA:23700]
  Evidence for the pathway: by sequence model
Member: Serine hydroxymethyltransferase, gene glyA (Maqu_0841), UniProt A1TYW8, EC 2.1.2.1
  (6R)-5,10-methylene-5,6,7,8-tetrahydrofolate + glycine + H2O = (6S)-5,6,7,8-tetrahydrofolate + L-serine [RHEA:15481]
  Cofactors: pyridoxal 5'-phosphate
  Location: Cytoplasm
  Function: Catalyzes the reversible interconversion of serine and glycine with tetrahydrofolate (THF) serving as the one-carbon carrier. This reaction serves as the major source of one-carbon groups required for the biosynthesis of purines, thymidylate, methionine, and other important biomolecules. Also exhibits THF-independent aldolase activity toward beta-hydroxyamino acids, producing glycine and aldehydes, via a retro-aldol mechanism.
  Evidence for the pathway: by sequence model
